TAOK1
Type: protein
Organism: Homo sapiens
Identifier: Q7L7X3
Protein name: Serine/threonine-protein kinase TAO1

Curated causal relations that act on it:
DNA_damage (stimulus) up-regulates TAOK1 (indirect).
  Evidence (PMID 17396146; Homo sapiens): These findings indicate that TAO kinases are regulators of p38-mediated responses to DNA damage and are intermediates in the activation of p38 by ATM.

GNAO1 (Guanine nucleotide-binding protein G(o) subunit alpha) up-regulates TAOK1 (indirect).
  Evidence (PMID 12665513; Homo sapiens): These results suggest that go alpha q205l activates p38 through taos and mek3/6.

ATM (Serine-protein kinase ATM) up-regulates TAOK1 by phosphorylation at Thr643 (EELNKRQtQKDLEHA), Ser990 (SRSTSVTsQISNGSH), Thr785 (SINEMLStQALRLDE).
  Evidence (PMID 17396146; Homo sapiens): The dna damage kinase ataxia telangiectasia mutated (atm) phosphorylates taos in vitro;radiation induces phosphorylation of tao on a consensus site for phosphorylation by the atmprotein kinase in cells.

STK24 (Serine/threonine-protein kinase 24) up-regulates the activity of TAOK1 by phosphorylation.
  Evidence (PMID 25456499; Homo sapiens): Thus, MST3 phosphorylates TAO1 and TAO2, enabling their association with Myosin Va.